# Kethoxal (USAN/INN)
KEGG drug D04651

## Properties
  Formula: C6H12O4
  Exact mass: 148.0736
  Mol weight: 148.16

## Efficacy
  Antiviral

## Cross-references
  CAS: 27762-78-3
  PubChem: 47206494
  ChEBI: 59052
  LigandBox: D04651
  J-GLOBAL: J10.409D
